Organism: Rattus norvegicus
Assembly: Heterodimer

Components:
1. Ccne1 (G1/S-specific cyclin-E1, UniProt P39949), 1 copy
2. Cdk2 (Cyclin-dependent kinase 2, UniProt Q63699), 1 copy

EC: 2.7.11.22
Evidence: biological system reconstruction evidence based on orthology evidence used in manual assertion (ECO:0005544)
References: PMID 15838514

Complex: Cyclin E1-CDK2 complex
Complex Portal accession: CPX-2083

Required for G1 to S phase transition of the mitotic cell cycle. Hyper-phosphorylation of Rb proteins by cyclin E:CDK2 complexes leads to their inactivation which allows transcription of E2F-controlled genes such as cyclin E1 itself. Additional substrates include the p27 cell cycle inhibitor and the NPAT/p220 transcription factor Complex formation enables substrate binding to the kinase.

Gene Ontology: cyclin E1-CDK2 complex (GO:0097134); G1/S transition of mitotic cell cycle (GO:0000082)